Reaction: GDP (MNXM1103285) + H(+) (MNXM1) + dolichyl beta-D-mannosyl phosphate (MNXM733595) = GDP-alpha-D-mannose (MNXM1104188) + dolichyl phosphate (MNXM1107957)
Mass and charge balanced.

The same reaction in each source database:
- KEGG: GDP-mannose + Dolichyl phosphate <=> GDP + Dolichyl phosphate D-mannose
- ModelSEED: H+ + GDP-mannose + Dolichyl phosphate = GDP + Dolichyl phosphate D-mannose

Names: GDPmannose:dolichyl-phosphate O-beta-D-mannosyltransferase; Dolichol-phosphate mannosyltransferase; R01009; dolichyl-phosphate beta-D-mannosyltransferase
EC numbers: 2.4.1.83 (dolichyl-phosphate beta-D-mannosyltransferase)
Source identifiers: KEGG R01009, ModelSEED rxn05918
MetaNetX MNXR147131
